Altered PI3K/Akt pathway during normal and insulin resistance
Model-based in silico analysis of the PI3K/Akt pathway: the elucidation of cross-talk between diabetes and breast cancer. Sammia Rehman, et al. PeerJ. 2018;6:e5917. PMC6265603, F3

A standard place is illustrated as a circle representing proteins involved in the pathway. A continuous transition is depicted as a sqaure representing cellular processes including phosphorylation and dephosphorylation. A directed arc connects a place with a transition and vice versa. Blue places represent important proteins of PI3K pathway selected for this study in particular. (A) PN model of normal PI3K/Akt pathway. Blue places represent important proteins of PI3K/Akt pathway selected for this study in particular. Other colored places include (Red = OGT and Orange = OGA). (B) PN model of altered PI3K/Akt pathway. Blue places represent important proteins of PI3K pathway selected for this study in particular. Red arcs represent the changes in PN model as compared to normal signaling pathway, that is, increased deactivation of IRS-1 and Akt.

Automatic matches of the figure's words to Homo sapiens gene names (unchecked): OGT, OGA, PTEN
